Pathway figure: Pancreatic Cancer Metabolism - Breaking it down to build it back up
Paper: Pancreatic Cancer Metabolism - Breaking it down to build it back up. Rushika M. Perera, et al. Cancer Discov. ;5(12):1247-1261. PMC4687899, Figure 2
Text mining of the figure suggests these Homo sapiens genes: SLC1A5, GLS, HK2, HK1, GOT2, GLUD1, GOT1, GFPT1, RPIA, RPE, MDH1, ME1, PDK1, LDHA

Caption: A) KRAS promotes glucose metabolism in PDA cells by upregulating the GLUT1 transporter and driving glycolysis through induction of the expression of multiple glycolytic enzymes. In addition, glycolytic intermediates are shunted toward biosynthetic pathways including the non-oxidative arm of the pentose phosphoate pathway (PPP) for synthesis of DNA and RNA and the hexosamine biosynthesis pathway (HBP), which generates precursors necessary for generation of glycoproteins, glycolipids, proteoglycans and glycosaminoglycans. B) In addition, PDA cells have enhanced activity of monocarboxylate transporters, MCT1 and MCT4 that shuttle lactate in order to prevent intracellular accumulation and subsequent decreases in cytosolic pH. C) KRAS also activates and reprograms glutamine metabolism. A proportion of glutamate is utilized to fuel NAPDH production via the aspartate-malate shunt thus contributing to maintenance of reduced glutathione levels and redox balance. The enzymes whose expression levels are regulated by mutant Kras are indicated in blue.
